Formation of TC-NER Pre-Incision Complex

Organism: Homo sapiens
Source: Reactome R-HSA-6781823

Formation of TC-NER pre-incision complex is initiated when the RNA polymerase II (RNA Pol II) complex stalls at a DNA damage site. The stalling is caused by misincorporation of a ribonucleotide opposite to a damaged base (Brueckner et al. 2007). Cockayne syndrome protein B (ERCC6, CSB) binds stalled RNA Pol II and recruits Cockayne syndrome protein A (ERCC8, CSA). ERCC8 is part of an ubiquitin ligase complex that also contains DDB1, CUL4A or CUL4B and RBX1. This complex is implicated in the regulation of TC-NER progression probably by ubiquitinating one or more factors involved in this pathway, which may include RNA Pol II and ERCC6 at the later stages of repair (Bregman et al. 1996, Fousteri et al. 2006, Groisman et al. 2006). XPA is recruited to the TC-NER site through its interaction with the TFIIH complex (Furuta et al. 2002, Ziani et al. 2014). The XAB2 complex, which probably regulates the accessibility of the DNA damage site through its RNA-DNA helicase activity, binds the TC-NER site via the interaction of its XAB2 subunit with RNA Pol II, ERCC6, ERCC8 and XPA (Nakatsu et al. 2000, Sollier et al. 2014). TCEA1 (TFIIS) is a transcription elongation factor that may facilitate backtracking of the stalled RNA Pol II, enabling access of repair proteins to the DNA damage site and promotes partial digestion of the 3' protruding end of the nascent mRNA transcript by the backtracked RNA Pol II, allowing resumption of RNA synthesis after damage removal (Donahue et al. 1994). Access to DNA damage sites in TC-NER was suggested to be facilitated by a chromatin remodeler HMGN1 (Birger et al. 2003), but another sudy found that HMGN1 was not needed for human TC-NER (Apelt et al. 2020). UVSSA protein interacts with ubiquitinated ERCC6 and RNA Pol II, recruiting ubiquitin protease USP7 to the TC-NER site and promoting ERCC6 stabilization (Nakazawa et al. 2012, Schwertman et al. 2012, Zhang et al. 2012, Fei and Chen 2012).
References, PMID: 8078911, 16751180, 12660172, 8876179, 32152397, 12208738, 22466611, 17290000, 25154395, 25435140, 22466610, 22902626, 10944529

Part of: Transcription-Coupled Nucleotide Excision Repair (TC-NER)

Steps in order:

(1) RNA Pol II initiates transcription from damaged DNA template
Equation: TFIIH + RNA Polymerase II holoenzyme complex (unphosphorylated) + Distorted dsDNA → Damaged dsDNA with open transcription bubble:Hyperphosphorylated RNA Pol II:TFIIH
Compartment: nucleoplasm
Once the transcription is initiated from a DNA template that contains an RNA polymerase II (RNA Pol II) promoter, RNA Pol II synthesizes mRNA in the presence of the elongation complex TFIIH until the damaged DNA base(s) is reached (Brueckner et al. 2007).
Where:
  TFIIH = complex of GTF2H2, GTF2H5, ERCC2, ERCC3, GTF2H4, CAK, GTF2H1, GTF2H3
  CAK = complex of CDK7, MNAT1, CCNH
  RNA Polymerase II holoenzyme complex (unphosphorylated) = complex of POLR2J, POLR2G, POLR2H, POLR2E, POLR2L, POLR2B, POLR2K, POLR2I, POLR2D, POLR2A, POLR2C, POLR2F
  Damaged dsDNA with open transcription bubble:Hyperphosphorylated RNA Pol II:TFIIH = complex of p-POLR2, TFIIH, Damaged dsDNA with open transcription bubble
  p-POLR2 = complex of POLR2J, POLR2G, POLR2H, POLR2E, POLR2L, POLR2B, POLR2K, POLR2I, POLR2D, p-S2,S5(CTD)-POLR2A, POLR2F, POLR2C
  p-S2,S5(CTD)-POLR2A: with O-phospho-L-serine at 1843, O-phospho-L-serine at 1847, O-phospho-L-serine at 1850, O-phospho-L-serine at 1857, O-phospho-L-serine at 1861, O-phospho-L-serine at 1864, O-phospho-L-serine at 1868, O-phospho-L-serine at 1871, O-phospho-L-serine at 1875, O-phospho-L-serine at 1878, O-phospho-L-serine at 1882, O-phospho-L-serine at 1889, O-phospho-L-serine at 1892, O-phospho-L-serine at 1896, O-phospho-L-serine at 1899, O-phospho-L-serine at 1906, O-phospho-L-serine at 1910, O-phospho-L-serine at 1913, O-phospho-L-serine at 1917, O-phospho-L-serine at 1920, O-phospho-L-serine at 1924, O-phospho-L-serine at 1927, O-phospho-L-serine at 1931, O-phospho-L-serine at 1934
References, PMID: 17290000
Next: step 2

(2) Active RNA Pol II complex transcribes lesion-containing DNA template
Equation: ribonucleoside triphosphate + Damaged dsDNA with open transcription bubble:Hyperphosphorylated RNA Pol II:TFIIH → PPi + p-POLR2:damaged DNA template:nascent mRNA hybrid:TFIIH
Compartment: nucleoplasm
Catalysed by: Damaged dsDNA with open transcription bubble:Hyperphosphorylated RNA Pol II:TFIIH, DNA-directed RNA polymerase activity (EC 2.7.7.6)
An active RNA polymerase II complex (RNA Pol II, POLR2) transcribes a damaged DNA template. Once damaged DNA bases, such as cyclobutane pyrimidine dimers (CPDs), enter the active site of the polymerase, RNA Pol II misincorporates a ribonucleotide into nascent mRNA, which blocks the translocation step and results in polymerase stalling. In the stalled complex, the lesion is inaccessible, while the RNA Pol II conformation is unchanged (Brueckner et al. 2007).
Where:
  p-POLR2:damaged DNA template:nascent mRNA hybrid:TFIIH = complex of damaged DNA substrate:nascent mRNA hybrid, p-POLR2, TFIIH
References, PMID: 17290000
Next: step 3

(3) ERCC6 binds stalled RNA Pol II
Equation: p-POLR2:damaged DNA template:nascent mRNA hybrid:TFIIH + ERCC6 → Hyperphosphorylated RNA Pol II:Damaged DNA template:nascent mRNA hybrid:TFIIH:ERCC6
Compartment: nucleoplasm
Cockayne syndrome protein B (ERCC6, also known as CSB) binds RNA polymerase II complex (RNA Pol II) stalled at a DNA damage site and is required for the subsequent recruitment of ERCC8 (CSA) (Kamiuchi et al. 2002, van der Weegen et al. 2020).
Where:
  Hyperphosphorylated RNA Pol II:Damaged DNA template:nascent mRNA hybrid:TFIIH:ERCC6 = complex of p-POLR2:damaged DNA template:nascent mRNA hybrid:TFIIH, ERCC6
References, PMID: 11782547, 32355176
Next: step 4

(4) ERCC8 (CSA) binds stalled RNA Pol II
Equation: CSA:DDB1:CUL4:RBX1:COP9 Signalosome + Hyperphosphorylated RNA Pol II:Damaged DNA template:nascent mRNA hybrid:TFIIH:ERCC6 → CSN + Hyperphosphorylated RNA Pol II:Damaged DNA template:nascent mRNA hybrid:TFIIH:ERCC6:ERCC8:DDB1:CUL4:RBX1
Compartment: nucleoplasm
Cockayne syndrome protein A (ERCC8, also known as CSA) is recruited to a stalled RNA polymerase II complex (RNA Pol II) at a site of DNA damage in an ERCC6 (CSB) dependent manner (Kamiuchi et al. 2002; van der Weegen et al. 2020). ERCC8 is part of an ubiquitin ligase complex that, in addition to ERCC8, also contains DDB1, CUL4 (CUL4A or CUL4B) and RBX1 (Groisman et al. 2003). The COP9 signalosome complex prevents the ubiquitin ligase activity of the ERCC8:DDB1:CUL4:RBX1 at the early steps after DNA damage induction (Groisman et al. 2003, Fischer et al. 2011).
Where:
  CSA:DDB1:CUL4:RBX1:COP9 Signalosome = complex of CSA:DDB1:CUL4:RBX1, CSN
  CSA:DDB1:CUL4:RBX1 = complex of ERCC8, CUL4, DDB1, RBX1
  CUL4 = any of CUL4A, CUL4B
  CSN = complex of COPS7, COPS6, COPS5, COPS2, COPS4, COPS8, COPS3, GPS1
  COPS7 = any of COPS7A, COPS7B
  Hyperphosphorylated RNA Pol II:Damaged DNA template:nascent mRNA hybrid:TFIIH:ERCC6:ERCC8:DDB1:CUL4:RBX1 = complex of CSA:DDB1:CUL4:RBX1, Hyperphosphorylated RNA Pol II:Damaged DNA template:nascent mRNA hybrid:TFIIH:ERCC6
References, PMID: 22118460, 12732143, 11782547, 32355176
Next: step 5

(5) ERCC8:DDB1:CUL4:RBX1 ubiquitinates ERCC6 and RNA Pol II
Equation: 2 Ubiquitin + Hyperphosphorylated RNA Pol II:Damaged DNA template:nascent mRNA hybrid:TFIIH:ERCC6:ERCC8:DDB1:CUL4:RBX1 → Ubiquitinated,hyperphosphorylated RNA Pol II:Damaged DNA template:nascent mRNA hybrid:TFIIH:Ub:ERCC6:ERCC8:DDB1:CUL4:RBX1
Compartment: nucleoplasm
Catalysed by: Hyperphosphorylated RNA Pol II:Damaged DNA template:nascent mRNA hybrid:TFIIH:ERCC6:ERCC8:DDB1:CUL4:RBX1, ubiquitin protein ligase activity (active unit: CSA:DDB1:CUL4:RBX1) (EC 2.3.2.-)
The ubiquitin ligase complex ERCC8:DDB1:CUL4:RBX1 may ubiquitinate ERCC6 (CSB) (Groisman et al. 2006) at the later steps of TC-NER and may also be required in the ubiquitination of the RNA Pol II subunit POLR2A in response to damage (Bregman et al. 1996, Lee et al. 2002). Ubiquitination mediated by ERCC8 (CSA) containing ubiquitin ligase complex plays an important role in progression and termination of transcription-coupled nucleotide excision repair (TC-NER), although the mechanistic details are largely unknown.
Where:
  Ubiquitin = any of RPS27A(1-76), UBA52(1-76), UBB(1-76), UBB(77-152), UBB(153-228), UBC(1-76), UBC(77-152), UBC(153-228), UBC(229-304), UBC(305-380), UBC(381-456), UBC(457-532), UBC(533-608), UBC(609-684)
  Ubiquitinated,hyperphosphorylated RNA Pol II:Damaged DNA template:nascent mRNA hybrid:TFIIH:Ub:ERCC6:ERCC8:DDB1:CUL4:RBX1 = complex of CSA:DDB1:CUL4:RBX1, Ubiquitinated,hyperphosphorylated RNA Pol II:Damaged DNA template:nascent mRNA hybrid:TFIIH:Ub:ERCC6
  Ubiquitinated,hyperphosphorylated RNA Pol II:Damaged DNA template:nascent mRNA hybrid:TFIIH:Ub:ERCC6 = complex of Ub,p-POLR2:damaged DNA template:nascent mRNA hybrid:TFIIH, Ub:ERCC6
  Ub,p-POLR2:damaged DNA template:nascent mRNA hybrid:TFIIH = complex of damaged DNA substrate:nascent mRNA hybrid, TFIIH, Ub,p-POLR2
  Ub,p-POLR2 = complex of POLR2J, POLR2G, POLR2H, POLR2E, POLR2L, POLR2B, POLR2K, Ub,p-S2,S5(CTD)-POLR2A, Ubiquitin, POLR2I, POLR2D, POLR2F, POLR2C
  Ub,p-S2,S5(CTD)-POLR2A: with O-phospho-L-serine at 1843, O-phospho-L-serine at 1847, ubiquitinylated lysine, O-phospho-L-serine at 1850, O-phospho-L-serine at 1857, O-phospho-L-serine at 1861, O-phospho-L-serine at 1864, O-phospho-L-serine at 1868, O-phospho-L-serine at 1871, O-phospho-L-serine at 1875, O-phospho-L-serine at 1878, O-phospho-L-serine at 1882, O-phospho-L-serine at 1889, O-phospho-L-serine at 1892, O-phospho-L-serine at 1896, O-phospho-L-serine at 1899, O-phospho-L-serine at 1906, O-phospho-L-serine at 1910, O-phospho-L-serine at 1913, O-phospho-L-serine at 1917, O-phospho-L-serine at 1920, O-phospho-L-serine at 1924, O-phospho-L-serine at 1927, O-phospho-L-serine at 1931, O-phospho-L-serine at 1934
  Ub:ERCC6 = complex of Ubiquitin, Ub-ERCC6
  Ub-ERCC6: with ubiquitinylated lysine
References, PMID: 16751180, 11904382, 8876179
Next: step 6

(6) Assembly of the pre-incision complex in TC-NER
Equation: UVSSA:USP7 + Ubiquitinated,hyperphosphorylated RNA Pol II:Damaged DNA template:nascent mRNA hybrid:TFIIH:Ub:ERCC6:ERCC8:DDB1:CUL4:RBX1 + XAB2 complex + TCEA1 + XPA → Ubiquitinated,hyperphosphorylated RNA Pol II:Damaged DNA template:nascent mRNA hybrid:TFIIH:Ub:ERCC6:ERCC8:DDB1:CUL4:RBX1:UVSSA:USP7:XAB2 complex:XPA:TCEA1:HMGN1:EP300
Compartment: nucleoplasm
In addition to ERCC6 (CSB) and the ERCC8 (CSA) ubiquitin ligase complex, several other proteins and protein complexes are loaded onto stalled RNA polymerase II (RNA Pol II) at DNA damage sites to form a pre-incision complex that operates in the transcription-coupled nucleotide excision repair (TC-NER).
XPA, which also participates in global genome nucleotide excision repair (GG-NER), is necessary for the progression of TC-NER (Furuta et al. 2002). XPA interacts with the GTF2H5 subunit of the TFIIH complex (Ziani et al. 2014). In GG-NER, XPA loading is accompanied by the release of the CAK subcomplex from TFIIH (Coin et al. 2008), but in TC-NER the CAK complex remains bound to the TC-NER site (Mourgues et al. 2013).
XAB2 protein exists in the complex with five other proteins, AQR, PRPF19, ZNF830, ISY1 and PPIE. The XAB2 complex, which is also involved in pre-mRNA splicing, loads onto stalled RNA Pol II site (Kuraoka et al. 2008) through the interaction of XAB2 with RNA Pol II, ERCC6, ERCC8 and XPA (Nakatsu et al. 2000). The AQR (aquarius) subunit of the XAB2 complex is an RNA-DNA helicase that processes R-loops. An R-loop is a structure formed by hybridization of a nascent mRNA with a DNA template. In the absence of AQR, TC-NER machinery processes R-loops into double strand breaks (Sollier et al. 2014).
TCEA1 (TFIIS) is a transcription elongation factor that facilitates partial digestion of the 3' protruding end of the nascent transcript by a stalled RNA Pol II, which is generated during the reverse translocation of RNA Pol II from the damage site, and allows the resumption of RNA synthesis once the DNA damage is removed (Donahue et al. 1994).
HMGN1, a non-histone high mobility group N nucleosome-binding protein, was reported to facilitate TC-NER probably by increasing accessibility of damaged DNA to repair machinery (Birger et al. 2003), but another study found that HMGN1 was not essential for human TC-NER (Apelt et al. 2020).
UVSSA protein forms a complex with ubiquitin protease USP7. It is recruited to TC-NER sites via interaction with ubiquitinated RNA Pol II and ERCC6. The UVSSA:USP7 complex stabilizes ERCC6, preventing its proteasome-mediated degradation prior to TC-NER completion, and may de-ubiquitinate RNA Pol II after TC-NER is completed, to allow resumption of RNA synthesis (Nakazawa et al. 2012, Schwertman et al. 2012, Zhang et al. 2012, Fei and Chen 2012).
Where:
  UVSSA:USP7 = complex of USP7, UVSSA
  XAB2 complex = complex of ISY1, AQR, PPIE, PRPF19, ZNF830, XAB2
  Ubiquitinated,hyperphosphorylated RNA Pol II:Damaged DNA template:nascent mRNA hybrid:TFIIH:Ub:ERCC6:ERCC8:DDB1:CUL4:RBX1:UVSSA:USP7:XAB2 complex:XPA:TCEA1:HMGN1:EP300 = complex of UVSSA:USP7, XAB2 complex, Ubiquitinated,hyperphosphorylated RNA Pol II:Damaged DNA template:nascent mRNA hybrid:TFIIH:Ub:ERCC6:ERCC8:DDB1:CUL4:RBX1, TCEA1, XPA
References, PMID: 8078911, 17981804, 12660172, 18614043, 24127601, 32152397, 21070792, 9326587, 12208738, 22466611, 25154395, 22466610, 25435140, 22902626, 10944529
Next: step 7

(7) UVSSA:USP7 deubiquitinates ERCC6
Equation: Ubiquitinated,hyperphosphorylated RNA Pol II:Damaged DNA template:nascent mRNA hybrid:TFIIH:Ub:ERCC6:ERCC8:DDB1:CUL4:RBX1:UVSSA:USP7:XAB2 complex:XPA:TCEA1:HMGN1:EP300 + H2O → Ubiquitin + TC-NER pre-incision complex
Compartment: nucleoplasm
Catalysed by: Ubiquitinated,hyperphosphorylated RNA Pol II:Damaged DNA template:nascent mRNA hybrid:TFIIH:Ub:ERCC6:ERCC8:DDB1:CUL4:RBX1:UVSSA:USP7:XAB2 complex:XPA:TCEA1:HMGN1:EP300, cysteine-type deubiquitinase activity (active unit: UVSSA:USP7) (EC 3.4.19.12)
UVSSA stabilizes ERCC6 (CSB) during transcription-coupled nucleotide excision repair (TC-NER) by targeting ubiquitin protease USP7 to ubiquitinated ERCC6, thus preventing proteasome-mediated degradation of ERCC6. Mutations in UVSSA cause UV-sensitive syndrome (Nakazawa et al. 2012, Schwertman et al. 2012, Zhang et al. 2012, Fei and Chen 2012).
Where:
  TC-NER pre-incision complex = complex of Ubiquitinated,hyperphosphorylated RNA Pol II:Damaged DNA template:nascent mRNA hybrid:TFIIH:ERCC6:ERCC8:DDB1:CUL4:RBX1, UVSSA:USP7, XAB2 complex, TCEA1, XPA
  Ubiquitinated,hyperphosphorylated RNA Pol II:Damaged DNA template:nascent mRNA hybrid:TFIIH:ERCC6:ERCC8:DDB1:CUL4:RBX1 = complex of CSA:DDB1:CUL4:RBX1, Ubiquitinated,hyperphosphorylated RNA Pol II:Damaged DNA template:nascent mRNA hybrid:TFIIH:ERCC6
  Ubiquitinated,hyperphosphorylated RNA Pol II:Damaged DNA template:nascent mRNA hybrid:TFIIH:ERCC6 = complex of Ub,p-POLR2:damaged DNA template:nascent mRNA hybrid:TFIIH, ERCC6
References, PMID: 22466612, 22466611, 22466610, 22902626
Leads on, in another pathway, to: ERCC2-facilitated RNA Pol II backtracking in TC-NER (in Dual incision in TC-NER)

Genes (51): AQR, CCNH, CDK7, COPS2, COPS3, COPS4, COPS5, COPS6, COPS7A, COPS7B, COPS8, CUL4A, CUL4B, DDB1, ERCC2, ERCC3, ERCC6, ERCC8, GPS1, GTF2H1, GTF2H2, GTF2H3, GTF2H4, GTF2H5, ISY1, MNAT1, POLR2A, POLR2B, POLR2C, POLR2D, POLR2E, POLR2F, POLR2G, POLR2H, POLR2I, POLR2J, POLR2K, POLR2L, PPIE, PRPF19, RBX1, RPS27A, TCEA1, UBA52, UBB, UBC, USP7, UVSSA, XAB2, XPA, ZNF830